Disease: Sitosterolemia
KEGG disease H00152
Category: Inherited metabolic disorder

Sitosterolemia is an autosomal recessive lipid disorder caused by mutation in the ABC transporter gene and characterized by elevated plasma levels of plant sterols due to increased intestinal absorption and reduced biliary secretion of neutral sterols.

[Genes]
  (STSL1) ABCG8 (ATP binding cassette subfamily G member 8)
  (STSL2) ABCG5 (ATP binding cassette subfamily G member 5)

[Pathways]
  ABC transporters (hsa02010)
  Fat digestion and absorption (hsa04975)
  Cholesterol metabolism (hsa04979)
  Bile secretion (hsa04976)

[Drugs]
  Ezetimibe

[Parent group]
  Macrothrombocytopenia

[Classification]
  Human diseases in ICD-11 classification > 05 Endocrine, nutritional or metabolic diseases > Metabolic disorders > Inborn errors of metabolism > 5C52  Inborn errors of lipid metabolism

[Cross-references]
  ICD-11: 5C52.1Y
  MeSH: C537345
  OMIM: 210250 618666

[References]
  Sudhop T and von Bergmann K. Sitosterolemia--a rare disease. Are elevated plant sterols an additional risk factor? Z Kardiol 93:921-8 (2004) doi:10.1007/s00392-004-0165-2
  Lee MH et al. Genetic basis of sitosterolemia. Curr Opin Lipidol 12:141-9 (2001) PMID:11264985 [ABCG5_8]
